Golga4 (MGI:MGI:1859646)
Organism: Mus musculus
Type: Gene Ontology causal activity model

Other statements:
- Golga4 (located in Golgi apparatus) [direct assay: PMID 12162805]